MetaCyc pathway: ceramide de novo biosynthesis

5 reactions in ModelSEED biochemistry, ordered through shared intermediates.

1. rxn00948 | Palmitoyl-CoA:L-serine C-palmitoyltransferase (decarboxylating) | L-Serine + H+ + Palmitoyl-CoA <=> CoA + CO2 + 3-Dehydrosphinganine | EC 2.3.1.50
2. rxn02134 | Sphinganine:NADP+ 3-oxidoreductase | NADP + Sphinganine <=> NADPH + H+ + 3-Dehydrosphinganine | EC 1.1.1.102; dG'0 6.2 +/- 0.3 kcal/mol (eQuilibrator)
3. rxn24441 | RXN-7792.c | Sphinganine + Fatty-Acyl-CoA <=> CoA + H+ + Plant-Ceramides-I | EC 2.3.1.-
4. rxn44771 | unnamed reaction | Sphinganine + ACYL-COA <=> CoA + H+ + CPD3DJ-82
5. rxn47461 | unnamed reaction | O2 + 2 H+ + CPD3DJ-82 + 2 FERROCYTOCHROME-B5 <=> 2 H2O + Ceramide + 2 FERRICYTOCHROME-B5

Classes: Sphingolipid Biosynthesis; Fatty Acid and Lipid Biosynthesis

Contained in: sphingolipid biosynthesis (mammals)